Relations of Homo sapiens SLC35D2 in Recon X, through Pathway Commons
Pathway Commons derived these pairs by rule from the database's reactions. Any PMIDs belong to those reactions, and may not test the pair.

SLC35D2 catalyses a step that follows the step catalysed by CMPK1 [PMID 1730575, 3093474, 10393322, 10462544, 11912132, 15082721 and 2 more]; DHCR24 [PMID 1730575, 3093474, 7050120, 10393322, 15082721, 15607426 and 1 more]; DPAGT1 [PMID 1730575, 3093474, 10393322, 15082721, 15607426, 15911612]; ENPP1 [PMID 1730575, 3093474, 10393322, 15082721, 15607426, 15911612]; ENPP2 [PMID 1730575, 3093474, 10393322, 15082721, 15607426, 15911612]; ENTPD4 [PMID 1730575, 3093474, 9556635, 10393322, 10393803, 10858452 and 3 more]; GALE [PMID 1730575, 3093474, 10393322, 10801319, 11117433, 15082721 and 3 more]; SLC35A2 [PMID 1730575, 3093474, 8889805, 9010752, 9399569, 9562625 and 5 more]; SLC35A3 [PMID 1730575, 3093474, 10393322, 15082721, 15607426, 15911612]; SLC35B4 [PMID 1730575, 3093474, 10393322, 15082721, 15607426, 15911612]; SLC35D1 [PMID 1730575, 3093474, 10393322, 11322953, 15082721, 15607426 and 1 more]; UAP1 [PMID 9603950, 10393322, 11707391, 15082721, 15607426]; UAP1L1 [PMID 9603950, 15082721, 15607426]; UCK1 [PMID 1730575, 3093474, 8812458, 10393322, 11306702, 12199906 and 3 more]; UCK2 [PMID 1730575, 3093474, 8812458, 10393322, 11306702, 12199906 and 3 more]; UGP2 [PMID 1730575, 3093474, 5348606, 5427280, 8631325, 9119383 and 4 more].
SLC35D2 catalyses a step that precedes the step catalysed by A4GNT [PMID 10393322, 10430883, 11304796, 15082721, 15607426]; ALG5 [PMID 1730575, 3093474, 8280060, 10359825, 10393322, 15082721 and 2 more]; B3GNT2 [PMID 9405606, 9417100, 9892646, 10393322, 10747980, 11042166 and 12 more]; B3GNT3 [PMID 9405606, 9417100, 10393322, 10747980, 11042166, 11283017 and 9 more]; B3GNT4 [PMID 9405606, 9417100, 10393322, 10747980, 11042166, 11283017 and 9 more]; B3GNT5 [PMID 9417100, 10393322, 11042166, 11283017, 11821425, 15082721 and 6 more]; B3GNT7 [PMID 9405606, 9417100, 10393322, 10747980, 11042166, 11283017 and 9 more]; B3GNT8 [PMID 9405606, 9417100, 10393322, 10747980, 11042166, 11283017 and 9 more]; B3GNTL1 [PMID 9405606, 9417100, 10393322, 10747980, 11042166, 11283017 and 9 more]; B4GAT1 [PMID 9405606, 9417100, 10393322, 10747980, 11042166, 11283017 and 8 more]; CHPF [PMID 11514575, 11788602, 12163485, 12446672, 12512856, 12716890 and 4 more]; CHSY1 [PMID 11514575, 11788602, 12163485, 12446672, 12512856, 12716890 and 4 more]; CHSY3 [PMID 11514575, 11788602, 12163485, 12446672, 12512856, 12716890 and 4 more]; CMPK1 [PMID 1730575, 3093474, 10393322, 10462544, 11912132, 15082721 and 2 more]; CSGALNACT1 [PMID 11514575, 11788602, 12163485, 12446672, 12512856, 12716890 and 4 more]; CSGALNACT2 [PMID 11514575, 11788602, 12163485, 12446672, 12512856, 12716890 and 4 more]; DHCR24 [PMID 1730575, 3093474, 7050120, 10393322, 15082721, 15607426 and 1 more]; DPAGT1 [PMID 15082721, 15607426]; DPM2 [PMID 7680492, 8193350, 8407896, 8806613, 9325057, 9463366 and 7 more]; ENPP1 [PMID 1730575, 3093474, 10393322, 15082721, 15607426, 15911612]; ENPP2 [PMID 1730575, 3093474, 10393322, 15082721, 15607426, 15911612]; EXT1 [PMID 6496574, 7550340, 7711731, 8782816, 8894688, 8981950 and 18 more]; EXT2 [PMID 6496574, 7550340, 7711731, 8782816, 8894688, 8981950 and 18 more]; EXTL1 [PMID 7550340, 8782816, 9037597, 9473480, 9479495, 9620772 and 7 more]; EXTL3 [PMID 7550340, 8782816, 9037597, 9450183, 9473480, 9479495 and 9 more].
SLC35D2 catalyses a step that precedes the step catalysed by GALE [PMID 1730575, 3093474, 10393322, 11117433, 15082721, 15175331 and 2 more]; GCNT1 [PMID 1329093, 9915862, 10393322, 10753916, 15082721, 15607426]; GCNT3 [PMID 1329093, 9915862, 9988682, 10393322, 10753916, 15082721 and 2 more]; GCNT4 [PMID 1329093, 9915862, 10393322, 10753916, 15082721, 15607426]; GNE [PMID 10330343, 10431835, 15082721, 15607426]; GYG1 [PMID 1730575, 3093474, 8325847, 8602861, 9857012, 10393322 and 4 more]; GYG2 [PMID 1730575, 3093474, 8602861, 9857012, 10393322, 15082721 and 3 more]; GYS1 [PMID 1730575, 3093474, 8602861, 9857012, 10393322, 15082721 and 3 more]; GYS2 [PMID 1730575, 3093474, 8602861, 9857012, 10393322, 15082721 and 3 more]; HAS2 [PMID 8651928, 8798477, 8798544, 9083017, 12512858, 15082721 and 1 more]; HAS3 [PMID 8651928, 8798477, 8798544, 9083017, 12512858, 15082721 and 1 more]; MGAT1 [PMID 1702225, 1827260, 10393322, 12621063, 15082721, 15607426]; MGAT2 [PMID 7635144, 8808595, 10393322, 11228641, 12417412, 12621063 and 4 more]; MGAT3 [PMID 10393322, 12417419, 15082721, 15607426, 20395209]; MGAT4A [PMID 10024668, 10372966, 10393322, 10570912, 15082721, 15607426 and 3 more]; MGAT5 [PMID 10393322, 10395745, 10700233, 15082721, 15607426, 16924681 and 3 more]; NT5C3A [PMID 1730575, 3093474, 10393322, 11795870, 15082721, 15607426 and 1 more]; PIGA [PMID 7680492, 8193350, 8407896, 8806613, 9325057, 9463366 and 7 more]; PIGC [PMID 7680492, 8193350, 8407896, 8806613, 9325057, 9463366 and 7 more]; PIGH [PMID 7680492, 8193350, 8407896, 8806613, 9325057, 9463366 and 7 more]; PIGP [PMID 7680492, 8193350, 8407896, 8806613, 9325057, 9463366 and 7 more]; PIGQ [PMID 7680492, 8193350, 8407896, 8806613, 9325057, 9463366 and 7 more]; SLC35A2 [PMID 1730575, 3093474, 8889805, 9010752, 9399569, 9562625 and 5 more]; SLC35A3 [PMID 1730575, 3093474, 10393322, 15082721, 15607426, 15911612]; SLC35B4 [PMID 1730575, 3093474, 10393322, 15082721, 15607426, 15911612].
SLC35D2 catalyses a step that precedes the step catalysed by SLC35D1 [PMID 1730575, 3093474, 10393322, 11322953, 15082721, 15607426 and 1 more]; UGDH [PMID 1730575, 3093474, 9296457, 9737970, 10393322, 15082721 and 2 more]; UGP2 [PMID 1730575, 3093474, 9119383, 10393322, 15082721, 15607426 and 1 more].
SLC35D2 controls transport of the chemical UDP-D-glucose(2-) [PMID 1730575, 3093474, 10393322, 15082721, 15607426, 15911612]; UDP-N-acetyl-alpha-D-glucosamine(2-) [PMID 10393322, 15082721, 15607426]; uridine 5'-monophosphate(2-) [PMID 1730575, 3093474, 10393322, 15082721, 15607426, 15911612].